5,6,7,8-tetrahydrosarcinapterin biosynthesis in Methanosarcina acetivorans (strain ATCC 35395 / DSM 2834 / JCM 12185 / C2A)

Class: Cofactor biosynthesis

Member: Tetrahydromethanopterin:alpha-L-glutamate ligase, gene mptN (MA_3268), UniProt Q8TKX5, EC 6.3.2.33
  5,6,7,8-tetrahydromethanopterin + L-glutamate + ATP = 5,6,7,8-tetrahydrosarcinapterin + ADP + phosphate + H(+) [RHEA:30567]
  Cofactors: Mg(2+), Mn(2+)
  Function: Catalyzes the ATP or GTP-dependent addition of one L-glutamate molecule to tetrahydromethanopterin, producing tetrahydrosarcinapterin.
